The TGN is a meeting point where conventional and unconventional routes of intracellular transport merge
Meeting of conventional and unconventional pathways at the TGN. Gaudeline Rémillard-Labrosse, et al. Commun Integr Biol. 2009 Sep-Oct;2(5):434-436. PMC2775244, F1

The TGN is a meeting point where conventional and unconventional routes of intracellular transport merge. To illustrate this point, the classical biosynthetic pathway from the ER to the cell surface is depicted with green arrows. Alternative transport routes by which various large cargos such as HSV-1, chylomicrons, procollagen and some viruses that assemble in the cytoplasm reach the TGN are indicated by red arrows. In addition, the TGN is not only a merging point for molecules newly synthesized but also for proteins recycled from organelles along the endo-lysosomal system (shown with blue arrows). At the TGN, large and small cargos merge and are sorted towards the cell surface (green arrows) and various endosomal compartments (yellow arrows). Dotted green arrows illustrate the uncertainty as to whether large cargo, in particular viruses, share the PKD mediated pathway with smaller cargo or whether they monopolizes it.

Automatic matches of the figure's words to Homo sapiens gene names (unchecked): CARD16, LARGE1, TG
